Heterotrimeric GPCR signaling pathway (through G alpha i and pertussis toxin) ( GPCR signaling (pertussis toxin) ) (part 10 of 13)
Source: INOH, through Pathway Commons. Organism: Homo sapiens.
These relations were computed from reaction records, so a cited paper may support only one of the underlying steps. Where INOH names a whole class, such as kinases, every member is listed, tested or not.

Relations between its molecules:
- Found in complexes with one another: FZD9, GIP [PMID 14734786].
- Found in complexes with one another: FZD9, GNRH1 [PMID 14734786].
- Found in complexes with one another: FZD9, GRP [PMID 14734786].
- Found in complexes with one another: FZD9, HBEGF [PMID 14734786].
- Found in complexes with one another: FZD9, HGF [PMID 14734786].
- Found in complexes with one another: FZD9, IFNA1 [PMID 14734786].
- Found in complexes with one another: FZD9, IFNA10 [PMID 14734786].
- Found in complexes with one another: FZD9, IFNA13 [PMID 14734786].
- Found in complexes with one another: FZD9, IFNA14 [PMID 14734786].
- Found in complexes with one another: FZD9, IFNA16 [PMID 14734786].
- Found in complexes with one another: FZD9, IFNA17 [PMID 14734786].
- Found in complexes with one another: FZD9, IFNA2 [PMID 14734786].
- Found in complexes with one another: FZD9, IFNA21 [PMID 14734786].
- Found in complexes with one another: FZD9, IFNA4 [PMID 14734786].
- Found in complexes with one another: FZD9, IFNA5 [PMID 14734786].
- Found in complexes with one another: FZD9, IFNA6 [PMID 14734786].
- Found in complexes with one another: FZD9, IFNA7 [PMID 14734786].
- Found in complexes with one another: FZD9, IFNA8 [PMID 14734786].
- Found in complexes with one another: FZD9, IFNB1 [PMID 14734786].
- Found in complexes with one another: FZD9, IFNG [PMID 14734786].
- Found in complexes with one another: FZD9, IFNW1 [PMID 14734786].
- Found in complexes with one another: FZD9, IGF1 [PMID 14734786].
- Found in complexes with one another: FZD9, IGF2 [PMID 14734786].
- Found in complexes with one another: FZD9, IHH [PMID 14734786].
- Found in complexes with one another: FZD9, IL10 [PMID 14734786].
- Found in complexes with one another: FZD9, IL11 [PMID 14734786].
- Found in complexes with one another: FZD9, IL12A [PMID 14734786].
- Found in complexes with one another: FZD9, IL12B [PMID 14734786].
- Found in complexes with one another: FZD9, IL13 [PMID 14734786].
- Found in complexes with one another: FZD9, IL15 [PMID 14734786].
- Found in complexes with one another: FZD9, IL16 [PMID 14734786].
- Found in complexes with one another: FZD9, IL17A [PMID 14734786].
- Found in complexes with one another: FZD9, IL18 [PMID 14734786].
- Found in complexes with one another: FZD9, IL1A [PMID 14734786].
- Found in complexes with one another: FZD9, IL1B [PMID 14734786].
- Found in complexes with one another: FZD9, IL3 [PMID 14734786].
- Found in complexes with one another: FZD9, IL4 [PMID 14734786].
- Found in complexes with one another: FZD9, IL5 [PMID 14734786].
- Found in complexes with one another: FZD9, IL6 [PMID 14734786].
- Found in complexes with one another: FZD9, IL7 [PMID 14734786].
- Found in complexes with one another: FZD9, IL9 [PMID 14734786].
- Found in complexes with one another: FZD9, INHA [PMID 14734786].
- Found in complexes with one another: FZD9, INHBA [PMID 14734786].
- Found in complexes with one another: FZD9, INHBB [PMID 14734786].
- Found in complexes with one another: FZD9, INHBC [PMID 14734786].
- Found in complexes with one another: FZD9, INHBE [PMID 14734786].
- Found in complexes with one another: FZD9, INS [PMID 14734786].
- Found in complexes with one another: FZD9, JAG1 [PMID 14734786].
- Found in complexes with one another: FZD9, JAG2 [PMID 14734786].
- Found in complexes with one another: FZD9, KITLG [PMID 14734786].
- Found in complexes with one another: FZD9, KNG1 [PMID 14734786].
- Found in complexes with one another: FZD9, LEP [PMID 14734786].
- Found in complexes with one another: FZD9, LHB [PMID 14734786].
- Found in complexes with one another: FZD9, LIF [PMID 14734786].
- Found in complexes with one another: FZD9, LTA [PMID 14734786].
- Found in complexes with one another: FZD9, MLN [PMID 14734786].
- Found in complexes with one another: FZD9, MSTN [PMID 14734786].
- Found in complexes with one another: FZD9, NDP [PMID 14734786].
- Found in complexes with one another: FZD9, NGF [PMID 14734786].
- Found in complexes with one another: FZD9, NODAL [PMID 14734786].
- Found in complexes with one another: FZD9, NPPA [PMID 14734786].
- Found in complexes with one another: FZD9, NPY [PMID 14734786].
- Found in complexes with one another: FZD9, NRG1 [PMID 14734786].
- Found in complexes with one another: FZD9, NRG2 [PMID 14734786].
- Found in complexes with one another: FZD9, NRG3 [PMID 14734786].
- Found in complexes with one another: FZD9, NRG4 [PMID 14734786].
- Found in complexes with one another: FZD9, NTF3 [PMID 14734786].
- Found in complexes with one another: FZD9, NTF4 [PMID 14734786].
- Found in complexes with one another: FZD9, OXT [PMID 14734786].
- Found in complexes with one another: FZD9, PDGFA [PMID 14734786].
- Found in complexes with one another: FZD9, PDGFB [PMID 14734786].
- Found in complexes with one another: FZD9, POMC [PMID 14734786].
- Found in complexes with one another: FZD9, PPY [PMID 14734786].
- Found in complexes with one another: FZD9, PRL [PMID 14734786].
- Found in complexes with one another: FZD9, PRLH [PMID 14734786].
- Found in complexes with one another: FZD9, PYY [PMID 14734786].
- Found in complexes with one another: FZD9, SCT [PMID 14734786].
- Found in complexes with one another: FZD9, SHH [PMID 14734786].
- Found in complexes with one another: FZD9, SST [PMID 14734786].
- Found in complexes with one another: FZD9, TAC1 [PMID 14734786].
- Found in complexes with one another: FZD9, TAC3 [PMID 14734786].
- Found in complexes with one another: FZD9, TGFA [PMID 14734786].
- Found in complexes with one another: FZD9, TGFB1 [PMID 14734786].
- Found in complexes with one another: FZD9, TGFB2 [PMID 14734786].
- Found in complexes with one another: FZD9, TGFB3 [PMID 14734786].
- Found in complexes with one another: FZD9, THPO [PMID 14734786].
- Found in complexes with one another: FZD9, TNF [PMID 14734786].
- Found in complexes with one another: FZD9, TNFSF10 [PMID 14734786].
- Found in complexes with one another: FZD9, TRH [PMID 14734786].
- Found in complexes with one another: FZD9, TSHB [PMID 14734786].
- Found in complexes with one another: FZD9, TXLNA [PMID 14734786].
- Found in complexes with one another: FZD9, VEGFA [PMID 14734786].
- Found in complexes with one another: FZD9, VEGFB [PMID 14734786].
- Found in complexes with one another: FZD9, VEGFC [PMID 14734786].
- Found in complexes with one another: FZD9, VEGFD [PMID 14734786].
- Found in complexes with one another: FZD9, VIP [PMID 14734786].
- Found in complexes with one another: FZD9, WNT1 [PMID 14734786].
- Found in complexes with one another: FZD9, WNT10A [PMID 14734786].
- Found in complexes with one another: FZD9, WNT10B [PMID 14734786].
- Found in complexes with one another: FZD9, WNT11 [PMID 14734786].
- Found in complexes with one another: FZD9, WNT16 [PMID 14734786].
- Found in complexes with one another: FZD9, WNT2 [PMID 14734786].
- Found in complexes with one another: FZD9, WNT2B [PMID 14734786].
- Found in complexes with one another: FZD9, WNT3 [PMID 14734786].
- Found in complexes with one another: FZD9, WNT3A [PMID 14734786].
- Found in complexes with one another: FZD9, WNT4 [PMID 14734786].
- Found in complexes with one another: FZD9, WNT5A [PMID 14734786].
- Found in complexes with one another: FZD9, WNT5B [PMID 14734786].
- Found in complexes with one another: FZD9, WNT6 [PMID 14734786].
- Found in complexes with one another: FZD9, WNT7A [PMID 14734786].
- Found in complexes with one another: FZD9, WNT7B [PMID 14734786].
- Found in complexes with one another: FZD9, WNT8A [PMID 14734786].
- Found in complexes with one another: FZD9, WNT8B [PMID 14734786].
- Found in complexes with one another: FZD9, WNT9A [PMID 14734786].
- Found in complexes with one another: FZD9, WNT9B [PMID 14734786].
- Found in complexes with one another: GNAI1, GNB3, GNGT2, GRM1 [PMID 11672421, 14734786].
- Found in complexes with one another: GNAI2, GNB5, GRM1 [PMID 11672421, 14734786].
- Found in complexes with one another: AGT, GRM1 [PMID 14734786].
- Found in complexes with one another: AREG, GRM1 [PMID 14734786].
- Found in complexes with one another: AVP, GRM1 [PMID 14734786].
- Found in complexes with one another: BDNF, GRM1 [PMID 14734786].
- Found in complexes with one another: BMP10, GRM1 [PMID 14734786].
- Found in complexes with one another: BMP15, GRM1 [PMID 14734786].
- Found in complexes with one another: BMP2, GRM1 [PMID 14734786].
- Found in complexes with one another: BMP3, GRM1 [PMID 14734786].
- Found in complexes with one another: BMP4, GRM1 [PMID 14734786].
- Found in complexes with one another: BMP5, GRM1 [PMID 14734786].
- Found in complexes with one another: BMP6, GRM1 [PMID 14734786].
- Found in complexes with one another: BMP7, GRM1 [PMID 14734786].
- Found in complexes with one another: BMP8B, GRM1 [PMID 14734786].
- Found in complexes with one another: BTC, GRM1 [PMID 14734786].
- Found in complexes with one another: CALCA, GRM1 [PMID 14734786].
- Found in complexes with one another: CALCB, GRM1 [PMID 14734786].
- Found in complexes with one another: CCK, GRM1 [PMID 14734786].
- Found in complexes with one another: CD40LG, GRM1 [PMID 14734786].
- Found in complexes with one another: CD80, GRM1 [PMID 14734786].
- Found in complexes with one another: CD86, GRM1 [PMID 14734786].
- Found in complexes with one another: CGA, GRM1 [PMID 14734786].
- Found in complexes with one another: CRH, GRM1 [PMID 14734786].
- Found in complexes with one another: CSF2, GRM1 [PMID 14734786].
- Found in complexes with one another: CSF3, GRM1 [PMID 14734786].
- Found in complexes with one another: CXCL8, GRM1 [PMID 14734786].
- Found in complexes with one another: DBI, GRM1 [PMID 14734786].
- Found in complexes with one another: DHH, GRM1 [PMID 14734786].
- Found in complexes with one another: DLL1, GRM1 [PMID 14734786].
- Found in complexes with one another: DLL3, GRM1 [PMID 14734786].
- Found in complexes with one another: DLL4, GRM1 [PMID 14734786].
- Found in complexes with one another: EDN1, GRM1 [PMID 14734786].
- Found in complexes with one another: EDN2, GRM1 [PMID 14734786].
- Found in complexes with one another: EDN3, GRM1 [PMID 14734786].
- Found in complexes with one another: EGF, GRM1 [PMID 14734786].
- Found in complexes with one another: EPO, GRM1 [PMID 14734786].
- Found in complexes with one another: EREG, GRM1 [PMID 14734786].
- Found in complexes with one another: FASLG, GRM1 [PMID 14734786].
- Found in complexes with one another: FGF1, GRM1 [PMID 14734786].
- Found in complexes with one another: FGF10, GRM1 [PMID 14734786].
- Found in complexes with one another: FGF11, GRM1 [PMID 14734786].
- Found in complexes with one another: FGF13, GRM1 [PMID 14734786].
- Found in complexes with one another: FGF14, GRM1 [PMID 14734786].
- Found in complexes with one another: FGF16, GRM1 [PMID 14734786].
- Found in complexes with one another: FGF17, GRM1 [PMID 14734786].
- Found in complexes with one another: FGF18, GRM1 [PMID 14734786].
- Found in complexes with one another: FGF19, GRM1 [PMID 14734786].
- Found in complexes with one another: FGF2, GRM1 [PMID 14734786].
- Found in complexes with one another: FGF20, GRM1 [PMID 14734786].
- Found in complexes with one another: FGF21, GRM1 [PMID 14734786].
- Found in complexes with one another: FGF22, GRM1 [PMID 14734786].
- Found in complexes with one another: FGF23, GRM1 [PMID 14734786].
- Found in complexes with one another: FGF3, GRM1 [PMID 14734786].
- Found in complexes with one another: FGF4, GRM1 [PMID 14734786].
- Found in complexes with one another: FGF5, GRM1 [PMID 14734786].
- Found in complexes with one another: FGF6, GRM1 [PMID 14734786].
- Found in complexes with one another: FGF7, GRM1 [PMID 14734786].
- Found in complexes with one another: FGF8, GRM1 [PMID 14734786].
- Found in complexes with one another: FGF9, GRM1 [PMID 14734786].
- Found in complexes with one another: FSHB, GRM1 [PMID 14734786].
- Found in complexes with one another: GAL, GRM1 [PMID 14734786].
- Found in complexes with one another: GAST, GRM1 [PMID 14734786].
- Found in complexes with one another: GCG, GRM1 [PMID 14734786].
- Found in complexes with one another: GDF10, GRM1 [PMID 14734786].
- Found in complexes with one another: GDF11, GRM1 [PMID 14734786].
- Found in complexes with one another: GDF2, GRM1 [PMID 14734786].
- Found in complexes with one another: GDF3, GRM1 [PMID 14734786].
- Found in complexes with one another: GDF5, GRM1 [PMID 14734786].
- Found in complexes with one another: GDF6, GRM1 [PMID 14734786].
- Found in complexes with one another: GDF7, GRM1 [PMID 14734786].
- Found in complexes with one another: GDF9, GRM1 [PMID 14734786].
- Found in complexes with one another: GDNF, GRM1 [PMID 14734786].
- Found in complexes with one another: GH1, GRM1 [PMID 14734786].
- Found in complexes with one another: GHRH, GRM1 [PMID 14734786].
- Found in complexes with one another: GIP, GRM1 [PMID 14734786].
- Found in complexes with one another: GNRH1, GRM1 [PMID 14734786].
- Found in complexes with one another: GRM1, GRP [PMID 14734786].
- Found in complexes with one another: GRM1, HBEGF [PMID 14734786].
- Found in complexes with one another: GRM1, HGF [PMID 14734786].
- Found in complexes with one another: GRM1, IFNA1 [PMID 14734786].
- Found in complexes with one another: GRM1, IFNA10 [PMID 14734786].
- Found in complexes with one another: GRM1, IFNA13 [PMID 14734786].
- Found in complexes with one another: GRM1, IFNA14 [PMID 14734786].
- Found in complexes with one another: GRM1, IFNA16 [PMID 14734786].
- Found in complexes with one another: GRM1, IFNA17 [PMID 14734786].
- Found in complexes with one another: GRM1, IFNA2 [PMID 14734786].
- Found in complexes with one another: GRM1, IFNA21 [PMID 14734786].
- Found in complexes with one another: GRM1, IFNA4 [PMID 14734786].
- Found in complexes with one another: GRM1, IFNA5 [PMID 14734786].
- Found in complexes with one another: GRM1, IFNA6 [PMID 14734786].
- Found in complexes with one another: GRM1, IFNA7 [PMID 14734786].
- Found in complexes with one another: GRM1, IFNA8 [PMID 14734786].
- Found in complexes with one another: GRM1, IFNB1 [PMID 14734786].
- Found in complexes with one another: GRM1, IFNG [PMID 14734786].
- Found in complexes with one another: GRM1, IFNW1 [PMID 14734786].
- Found in complexes with one another: GRM1, IGF1 [PMID 14734786].
- Found in complexes with one another: GRM1, IGF2 [PMID 14734786].
- Found in complexes with one another: GRM1, IHH [PMID 14734786].
- Found in complexes with one another: GRM1, IL10 [PMID 14734786].
- Found in complexes with one another: GRM1, IL11 [PMID 14734786].
- Found in complexes with one another: GRM1, IL12A [PMID 14734786].
- Found in complexes with one another: GRM1, IL12B [PMID 14734786].
- Found in complexes with one another: GRM1, IL13 [PMID 14734786].
- Found in complexes with one another: GRM1, IL15 [PMID 14734786].
- Found in complexes with one another: GRM1, IL16 [PMID 14734786].
- Found in complexes with one another: GRM1, IL17A [PMID 14734786].
- Found in complexes with one another: GRM1, IL18 [PMID 14734786].
- Found in complexes with one another: GRM1, IL1A [PMID 14734786].
- Found in complexes with one another: GRM1, IL1B [PMID 14734786].
- Found in complexes with one another: GRM1, IL3 [PMID 14734786].
- Found in complexes with one another: GRM1, IL4 [PMID 14734786].
- Found in complexes with one another: GRM1, IL5 [PMID 14734786].
- Found in complexes with one another: GRM1, IL6 [PMID 14734786].
- Found in complexes with one another: GRM1, IL7 [PMID 14734786].
- Found in complexes with one another: GRM1, IL9 [PMID 14734786].
- Found in complexes with one another: GRM1, INHA [PMID 14734786].
- Found in complexes with one another: GRM1, INHBA [PMID 14734786].
- Found in complexes with one another: GRM1, INHBB [PMID 14734786].
- Found in complexes with one another: GRM1, INHBC [PMID 14734786].
- Found in complexes with one another: GRM1, INHBE [PMID 14734786].
- Found in complexes with one another: GRM1, INS [PMID 14734786].
- Found in complexes with one another: GRM1, JAG1 [PMID 14734786].
- Found in complexes with one another: GRM1, JAG2 [PMID 14734786].
- Found in complexes with one another: GRM1, KITLG [PMID 14734786].
- Found in complexes with one another: GRM1, KNG1 [PMID 14734786].
- Found in complexes with one another: GRM1, LEP [PMID 14734786].
- Found in complexes with one another: GRM1, LHB [PMID 14734786].
- Found in complexes with one another: GRM1, LIF [PMID 14734786].
- Found in complexes with one another: GRM1, LTA [PMID 14734786].
- Found in complexes with one another: GRM1, MLN [PMID 14734786].
- Found in complexes with one another: GRM1, MSTN [PMID 14734786].
- Found in complexes with one another: GRM1, NDP [PMID 14734786].
- Found in complexes with one another: GRM1, NGF [PMID 14734786].
- Found in complexes with one another: GRM1, NODAL [PMID 14734786].
- Found in complexes with one another: GRM1, NPPA [PMID 14734786].
- Found in complexes with one another: GRM1, NPY [PMID 14734786].
- Found in complexes with one another: GRM1, NRG1 [PMID 14734786].
- Found in complexes with one another: GRM1, NRG2 [PMID 14734786].
- Found in complexes with one another: GRM1, NRG3 [PMID 14734786].
- Found in complexes with one another: GRM1, NRG4 [PMID 14734786].
- Found in complexes with one another: GRM1, NTF3 [PMID 14734786].
- Found in complexes with one another: GRM1, NTF4 [PMID 14734786].
- Found in complexes with one another: GRM1, OXT [PMID 14734786].
- Found in complexes with one another: GRM1, PDGFA [PMID 14734786].
- Found in complexes with one another: GRM1, PDGFB [PMID 14734786].
- Found in complexes with one another: GRM1, POMC [PMID 14734786].
- Found in complexes with one another: GRM1, PPY [PMID 14734786].
- Found in complexes with one another: GRM1, PRL [PMID 14734786].
- Found in complexes with one another: GRM1, PRLH [PMID 14734786].
- Found in complexes with one another: GRM1, PYY [PMID 14734786].
- Found in complexes with one another: GRM1, SCT [PMID 14734786].
- Found in complexes with one another: GRM1, SHH [PMID 14734786].
- Found in complexes with one another: GRM1, SST [PMID 14734786].
- Found in complexes with one another: GRM1, TAC1 [PMID 14734786].
- Found in complexes with one another: GRM1, TAC3 [PMID 14734786].
- Found in complexes with one another: GRM1, TGFA [PMID 14734786].
- Found in complexes with one another: GRM1, TGFB1 [PMID 14734786].
- Found in complexes with one another: GRM1, TGFB2 [PMID 14734786].
- Found in complexes with one another: GRM1, TGFB3 [PMID 14734786].
- Found in complexes with one another: GRM1, THPO [PMID 14734786].
- Found in complexes with one another: GRM1, TNF [PMID 14734786].
- Found in complexes with one another: GRM1, TNFSF10 [PMID 14734786].
- Found in complexes with one another: GRM1, TRH [PMID 14734786].
- Found in complexes with one another: GRM1, TSHB [PMID 14734786].
- Found in complexes with one another: GRM1, TXLNA [PMID 14734786].
- Found in complexes with one another: GRM1, VEGFA [PMID 14734786].
- Found in complexes with one another: GRM1, VEGFB [PMID 14734786].
- Found in complexes with one another: GRM1, VEGFC [PMID 14734786].
- Found in complexes with one another: GRM1, VEGFD [PMID 14734786].
- Found in complexes with one another: GRM1, VIP [PMID 14734786].
- Found in complexes with one another: GRM1, WNT1 [PMID 14734786].
- Found in complexes with one another: GRM1, WNT10A [PMID 14734786].
- Found in complexes with one another: GRM1, WNT10B [PMID 14734786].
- Found in complexes with one another: GRM1, WNT11 [PMID 14734786].
- Found in complexes with one another: GRM1, WNT16 [PMID 14734786].
- Found in complexes with one another: GRM1, WNT2 [PMID 14734786].
- Found in complexes with one another: GRM1, WNT2B [PMID 14734786].
- Found in complexes with one another: GRM1, WNT3 [PMID 14734786].
- Found in complexes with one another: GRM1, WNT3A [PMID 14734786].
- Found in complexes with one another: GRM1, WNT4 [PMID 14734786].
- Found in complexes with one another: GRM1, WNT5A [PMID 14734786].
- Found in complexes with one another: GRM1, WNT5B [PMID 14734786].
- Found in complexes with one another: GRM1, WNT6 [PMID 14734786].
- Found in complexes with one another: GRM1, WNT7A [PMID 14734786].
- Found in complexes with one another: GRM1, WNT7B [PMID 14734786].
- Found in complexes with one another: GRM1, WNT8A [PMID 14734786].
- Found in complexes with one another: GRM1, WNT8B [PMID 14734786].
- Found in complexes with one another: GRM1, WNT9A [PMID 14734786].
- Found in complexes with one another: GRM1, WNT9B [PMID 14734786].
- Found in complexes with one another: GNAI1, GNB3, GNGT2, GRM2 [PMID 14734786].
- Found in complexes with one another: GNAI2, GNB5, GRM2 [PMID 14734786].
- Found in complexes with one another: AGT, GRM2 [PMID 14734786].
- Found in complexes with one another: AREG, GRM2 [PMID 14734786].
- Found in complexes with one another: AVP, GRM2 [PMID 14734786].
- Found in complexes with one another: BDNF, GRM2 [PMID 14734786].
- Found in complexes with one another: BMP10, GRM2 [PMID 14734786].
- Found in complexes with one another: BMP15, GRM2 [PMID 14734786].
- Found in complexes with one another: BMP2, GRM2 [PMID 14734786].
- Found in complexes with one another: BMP3, GRM2 [PMID 14734786].
- Found in complexes with one another: BMP4, GRM2 [PMID 14734786].
- Found in complexes with one another: BMP5, GRM2 [PMID 14734786].
- Found in complexes with one another: BMP6, GRM2 [PMID 14734786].
- Found in complexes with one another: BMP7, GRM2 [PMID 14734786].
- Found in complexes with one another: BMP8B, GRM2 [PMID 14734786].
- Found in complexes with one another: BTC, GRM2 [PMID 14734786].
- Found in complexes with one another: CALCA, GRM2 [PMID 14734786].
- Found in complexes with one another: CALCB, GRM2 [PMID 14734786].
- Found in complexes with one another: CCK, GRM2 [PMID 14734786].
- Found in complexes with one another: CD40LG, GRM2 [PMID 14734786].
- Found in complexes with one another: CD80, GRM2 [PMID 14734786].
- Found in complexes with one another: CD86, GRM2 [PMID 14734786].
- Found in complexes with one another: CGA, GRM2 [PMID 14734786].
- Found in complexes with one another: CRH, GRM2 [PMID 14734786].
- Found in complexes with one another: CSF2, GRM2 [PMID 14734786].
- Found in complexes with one another: CSF3, GRM2 [PMID 14734786].
- Found in complexes with one another: CXCL8, GRM2 [PMID 14734786].
- Found in complexes with one another: DBI, GRM2 [PMID 14734786].
- Found in complexes with one another: DHH, GRM2 [PMID 14734786].
- Found in complexes with one another: DLL1, GRM2 [PMID 14734786].
- Found in complexes with one another: DLL3, GRM2 [PMID 14734786].
- Found in complexes with one another: DLL4, GRM2 [PMID 14734786].
- Found in complexes with one another: EDN1, GRM2 [PMID 14734786].
- Found in complexes with one another: EDN2, GRM2 [PMID 14734786].
- Found in complexes with one another: EDN3, GRM2 [PMID 14734786].
- Found in complexes with one another: EGF, GRM2 [PMID 14734786].
- Found in complexes with one another: EPO, GRM2 [PMID 14734786].
- Found in complexes with one another: EREG, GRM2 [PMID 14734786].
- Found in complexes with one another: FASLG, GRM2 [PMID 14734786].
- Found in complexes with one another: FGF1, GRM2 [PMID 14734786].
- Found in complexes with one another: FGF10, GRM2 [PMID 14734786].
- Found in complexes with one another: FGF11, GRM2 [PMID 14734786].
- Found in complexes with one another: FGF13, GRM2 [PMID 14734786].
- Found in complexes with one another: FGF14, GRM2 [PMID 14734786].
- Found in complexes with one another: FGF16, GRM2 [PMID 14734786].
- Found in complexes with one another: FGF17, GRM2 [PMID 14734786].
- Found in complexes with one another: FGF18, GRM2 [PMID 14734786].
- Found in complexes with one another: FGF19, GRM2 [PMID 14734786].
- Found in complexes with one another: FGF2, GRM2 [PMID 14734786].
- Found in complexes with one another: FGF20, GRM2 [PMID 14734786].
- Found in complexes with one another: FGF21, GRM2 [PMID 14734786].
- Found in complexes with one another: FGF22, GRM2 [PMID 14734786].
- Found in complexes with one another: FGF23, GRM2 [PMID 14734786].
- Found in complexes with one another: FGF3, GRM2 [PMID 14734786].
- Found in complexes with one another: FGF4, GRM2 [PMID 14734786].
- Found in complexes with one another: FGF5, GRM2 [PMID 14734786].
- Found in complexes with one another: FGF6, GRM2 [PMID 14734786].
- Found in complexes with one another: FGF7, GRM2 [PMID 14734786].
- Found in complexes with one another: FGF8, GRM2 [PMID 14734786].
- Found in complexes with one another: FGF9, GRM2 [PMID 14734786].
- Found in complexes with one another: FSHB, GRM2 [PMID 14734786].
- Found in complexes with one another: GAL, GRM2 [PMID 14734786].
- Found in complexes with one another: GAST, GRM2 [PMID 14734786].
- Found in complexes with one another: GCG, GRM2 [PMID 14734786].
- Found in complexes with one another: GDF10, GRM2 [PMID 14734786].
- Found in complexes with one another: GDF11, GRM2 [PMID 14734786].
- Found in complexes with one another: GDF2, GRM2 [PMID 14734786].
- Found in complexes with one another: GDF3, GRM2 [PMID 14734786].
- Found in complexes with one another: GDF5, GRM2 [PMID 14734786].
- Found in complexes with one another: GDF6, GRM2 [PMID 14734786].
- Found in complexes with one another: GDF7, GRM2 [PMID 14734786].
- Found in complexes with one another: GDF9, GRM2 [PMID 14734786].
- Found in complexes with one another: GDNF, GRM2 [PMID 14734786].
- Found in complexes with one another: GH1, GRM2 [PMID 14734786].
- Found in complexes with one another: GHRH, GRM2 [PMID 14734786].
- Found in complexes with one another: GIP, GRM2 [PMID 14734786].
- Found in complexes with one another: GNRH1, GRM2 [PMID 14734786].
- Found in complexes with one another: GRM2, GRP [PMID 14734786].
- Found in complexes with one another: GRM2, HBEGF [PMID 14734786].
- Found in complexes with one another: GRM2, HGF [PMID 14734786].
- Found in complexes with one another: GRM2, IFNA1 [PMID 14734786].
- Found in complexes with one another: GRM2, IFNA10 [PMID 14734786].
- Found in complexes with one another: GRM2, IFNA13 [PMID 14734786].
- Found in complexes with one another: GRM2, IFNA14 [PMID 14734786].
- Found in complexes with one another: GRM2, IFNA16 [PMID 14734786].
- Found in complexes with one another: GRM2, IFNA17 [PMID 14734786].
- Found in complexes with one another: GRM2, IFNA2 [PMID 14734786].
- Found in complexes with one another: GRM2, IFNA21 [PMID 14734786].
- Found in complexes with one another: GRM2, IFNA4 [PMID 14734786].
- Found in complexes with one another: GRM2, IFNA5 [PMID 14734786].
- Found in complexes with one another: GRM2, IFNA6 [PMID 14734786].
- Found in complexes with one another: GRM2, IFNA7 [PMID 14734786].
- Found in complexes with one another: GRM2, IFNA8 [PMID 14734786].
- Found in complexes with one another: GRM2, IFNB1 [PMID 14734786].
- Found in complexes with one another: GRM2, IFNG [PMID 14734786].
- Found in complexes with one another: GRM2, IFNW1 [PMID 14734786].
- Found in complexes with one another: GRM2, IGF1 [PMID 14734786].
- Found in complexes with one another: GRM2, IGF2 [PMID 14734786].
- Found in complexes with one another: GRM2, IHH [PMID 14734786].
- Found in complexes with one another: GRM2, IL10 [PMID 14734786].
- Found in complexes with one another: GRM2, IL11 [PMID 14734786].
- Found in complexes with one another: GRM2, IL12A [PMID 14734786].
- Found in complexes with one another: GRM2, IL12B [PMID 14734786].
- Found in complexes with one another: GRM2, IL13 [PMID 14734786].
- Found in complexes with one another: GRM2, IL15 [PMID 14734786].
- Found in complexes with one another: GRM2, IL16 [PMID 14734786].
- Found in complexes with one another: GRM2, IL17A [PMID 14734786].
- Found in complexes with one another: GRM2, IL18 [PMID 14734786].
- Found in complexes with one another: GRM2, IL1A [PMID 14734786].
- Found in complexes with one another: GRM2, IL1B [PMID 14734786].
- Found in complexes with one another: GRM2, IL3 [PMID 14734786].
- Found in complexes with one another: GRM2, IL4 [PMID 14734786].
- Found in complexes with one another: GRM2, IL5 [PMID 14734786].
- Found in complexes with one another: GRM2, IL6 [PMID 14734786].
- Found in complexes with one another: GRM2, IL7 [PMID 14734786].
- Found in complexes with one another: GRM2, IL9 [PMID 14734786].
- Found in complexes with one another: GRM2, INHA [PMID 14734786].
- Found in complexes with one another: GRM2, INHBA [PMID 14734786].
- Found in complexes with one another: GRM2, INHBB [PMID 14734786].
- Found in complexes with one another: GRM2, INHBC [PMID 14734786].
- Found in complexes with one another: GRM2, INHBE [PMID 14734786].
- Found in complexes with one another: GRM2, INS [PMID 14734786].
- Found in complexes with one another: GRM2, JAG1 [PMID 14734786].
- Found in complexes with one another: GRM2, JAG2 [PMID 14734786].
- Found in complexes with one another: GRM2, KITLG [PMID 14734786].
- Found in complexes with one another: GRM2, KNG1 [PMID 14734786].
- Found in complexes with one another: GRM2, LEP [PMID 14734786].
- Found in complexes with one another: GRM2, LHB [PMID 14734786].
- Found in complexes with one another: GRM2, LIF [PMID 14734786].
- Found in complexes with one another: GRM2, LTA [PMID 14734786].
- Found in complexes with one another: GRM2, MLN [PMID 14734786].
- Found in complexes with one another: GRM2, MSTN [PMID 14734786].
- Found in complexes with one another: GRM2, NDP [PMID 14734786].
- Found in complexes with one another: GRM2, NGF [PMID 14734786].
- Found in complexes with one another: GRM2, NODAL [PMID 14734786].
- Found in complexes with one another: GRM2, NPPA [PMID 14734786].
- Found in complexes with one another: GRM2, NPY [PMID 14734786].
- Found in complexes with one another: GRM2, NRG1 [PMID 14734786].
- Found in complexes with one another: GRM2, NRG2 [PMID 14734786].
- Found in complexes with one another: GRM2, NRG3 [PMID 14734786].
- Found in complexes with one another: GRM2, NRG4 [PMID 14734786].
- Found in complexes with one another: GRM2, NTF3 [PMID 14734786].
- Found in complexes with one another: GRM2, NTF4 [PMID 14734786].
- Found in complexes with one another: GRM2, OXT [PMID 14734786].
- Found in complexes with one another: GRM2, PDGFA [PMID 14734786].
- Found in complexes with one another: GRM2, PDGFB [PMID 14734786].
- Found in complexes with one another: GRM2, POMC [PMID 14734786].
- Found in complexes with one another: GRM2, PPY [PMID 14734786].
- Found in complexes with one another: GRM2, PRL [PMID 14734786].
- Found in complexes with one another: GRM2, PRLH [PMID 14734786].
- Found in complexes with one another: GRM2, PYY [PMID 14734786].
- Found in complexes with one another: GRM2, SCT [PMID 14734786].
- Found in complexes with one another: GRM2, SHH [PMID 14734786].